Possible Homo sapiens genes, matched automatically to the figure's text: ST6GAL2, ST6GAL1, NANS, GAL, GNE, ST3GAL3, ST3GAL2, ST3GAL5, ST3GAL4, ST3GAL1, ST3GAL6, CMAS, SLC35A1

Caption: Metabolic pathway of Sia and EV-D usage. (A) EV-D70 binds only to Sia α2,3, while EV-D94 uses both isoforms. EV-D68 has a strong preference for Sia α2,6, but is also able to bind to Sia α2,3 with less affinity. (B) These isoform preferences correlate with the tropism of these different viruses. (C) These Sias are produced by a metabolic pathway involving various key enzymes. GNE catalyses the first step in Sia biosynthesis. Sia is then activated thanks to the action of CMAS (cytidine monophosphate N-acetylneuraminic acid synthetase) by coupling it with a cytidine monophosphate (CMP), producing a CMP-sialic acid. This substrate is then transported to the Golgi apparatus and used by two types of sialyltransferases, ST3GAL1-6 and ST6GAL1-2. Each family proceeds to the sialylation of glycoproteins and produces, respectively, the two major isoforms, Sia α2,3 and Sia α2,6. The glycoconjugates are then exported to the cell surface. Sias can be removed from the surface of the cell thanks to exogenous neuraminidase targeting either a specific isoform (α2,3 NA; third tool; circled number 3) or all sialylated glycoconjugates (α2,3-6-8 NA; first tool; circled number 1). It is also possible to inhibit the production of these glycoconjugates by targeting key enzymes in the Sia biosynthesis pathway, in particular CMAS (second tool; circled number 2). The figure was created with BioRender
Paper: The use of sialic acids as attachment factors is a common feature of Enterovirus-D species. Typhaine Filhol, et al. J Virol. 2025 Jun;99(6). PMC12172487, F1
Pathway figure: Metabolic pathway of Sia and EV-D usage
